Ortholog: NAD+ synthase
KEGG ortholog K01916
Symbol: nadE
EC: 6.3.1.5

## Reactions catalysed
- ATP + Deamino-NAD+ + Ammonia <=> AMP + Diphosphate + NAD+ (R00189)

## Pathways
- Nicotinate and nicotinamide metabolism (map00760)
- Metabolic pathways (map01100)
- Biosynthesis of cofactors (map01240)

## Modules
- NAD biosynthesis, aspartate => quinolinate => NAD (M00115)
- NAD biosynthesis, tryptophan => quinolinate => NAD (M00912)

## Functional classification
- Enzymes > 6. Ligases > 6.3  Forming carbon-nitrogen bonds > 6.3.1  Acid-D-ammonia (or amine) ligases (amide synthases) > 6.3.1.5  NAD+ synthase

## Genes in model organisms
- Escherichia coli K-12 MG1655: nadE
- Bacillus subtilis subsp. subtilis 168: nadE
- Pseudomonas aeruginosa PAO1: nadE

## Cross-references
- COG: COG0171
- GO: 0008795

## References
- Willison JC and Tissot G. The Escherichia coli efg gene and the Rhodobacter capsulatus adgA gene code for NH3-dependent NAD synthetase. J Bacteriol 176:3400-2 (1994) PMID:8195100
